Mir1224 (MGI:MGI:3764925)
Organism: Mus musculus
Type: Gene Ontology causal activity model

Annotated activities:
- Mir1224 acts causally upstream of or within cellular response to amino acid stimulus (occurs in liver) [direct assay: PMID 20548288]